Thiamine diphosphate biosynthesis in Psychrobacter cryohalolentis (strain ATCC BAA-1226 / DSM 17306 / VKM B-2378 / K5)

Class: Cofactor biosynthesis

Member: Phosphomethylpyrimidine synthase, gene thiC (Pcryo_0093), UniProt Q1QEM6, EC 4.1.99.17
  5-amino-1-(5-phospho-beta-D-ribosyl)imidazole + S-adenosyl-L-methionine = 4-amino-2-methyl-5-(phosphooxymethyl)pyrimidine + CO + 5'-deoxyadenosine + formate + L-methionine + 3 H(+) [RHEA:24840]
  Cofactors: [4Fe-4S] cluster
  Evidence for the pathway: by sequence model
Member: Thiazole synthase, gene thiG (Pcryo_0248), UniProt Q1QE71, EC 2.8.1.10
  [ThiS sulfur-carrier protein]-C-terminal-Gly-aminoethanethioate + 2-iminoacetate + 1-deoxy-D-xylulose 5-phosphate = [ThiS sulfur-carrier protein]-C-terminal Gly-Gly + 2-[(2R,5Z)-2-carboxy-4-methylthiazol-5(2H)-ylidene]ethyl phosphate + 2 H2O + H(+) [RHEA:26297]
  Location: Cytoplasm
  Evidence for the pathway: by sequence model
